# 3-Oxoglycyrrhetinate
KEGG compound C02943

Properties
  Formula: C30H44O4
  Exact mass: 468.3240
  Mol weight: 468.67

Reactions
  3alpha-Hydroxyglycyrrhetinate + NADP+ <=> 3-Oxoglycyrrhetinate + NADPH + H+ (R04099, EC 1.1.1.230)

Classification
  Lipids > PR  Prenol lipids > PR01 Isoprenoids > PR0106 C30 isoprenoids (triterpenes) > PR010615 Oleanane triterpenoids

Cross-references
  PubChem: 5862
  LIPIDMAPS: LMPR0106150012
  NIKKAJI: J227.340C
